LncRNA LncHrt preserves cardiac metabolic homeostasis and heart function by modulating the LKB1-AMPK signaling pathway
LncRNA LncHrt preserves cardiac metabolic homeostasis and heart function by modulating the LKB1-AMPK signaling pathway. Ning Liu, et al. Basic Res Cardiol. 2021;116(1):48. PMC8357683, F9

A working model summarizing the mechanism of LncHrt function in myocardial infarction. In the infarcted heart, LncHrt is repressed through an increased interaction between CDK5 and SIRT2 accompanied by inhibition of LKB1-AMPK signaling. Under compensated LncHrt gene expression, SIRT2 activity is preserved by interfering with CDK5 inhibition of catalytic activity, then SIRT2 deacetylates LKB1 and enhances phosphorylation of LKB1, which activates LKB1-AMPK signaling. This, in turn, preserves heart function and prevents adverse cardiac remodeling by modulating metabolic homeostasis
